MNXR183612: reaction in the MetaNetX namespace

Reaction: alpha-Aminoadipate carrier protein LysW (MNXM10647) + Protein-L-lysine (MNXM680858) = N6-Pup-gamma-L-glutamyl-protein-L-lysine (MNXM744397) + H2O (WATER)
Not balanced or not checked.
Compounds:
- alpha-Aminoadipate carrier protein LysW (MNXM10647; keggC:C19885), C5H8NO4*, charge 0, SMILES [*]N[C@@H](CCC(=O)O)C(=O)O
- Protein-L-lysine (MNXM680858; seedM:cpd27940), C6H14N2O*2, charge 2, SMILES [*][NH2+][C@@H](CCCC[NH3+])C([*])=O
- N6-Pup-gamma-L-glutamyl-protein-L-lysine (MNXM744397; seedM:cpd37269), C11H19N3O4*3, charge 1, SMILES [*][NH2+][C@@H](CCCCNC(=O)CC[C@H]([NH2+][*])C(=O)[O-])C([*])=O
- H2O (WATER; mnx:WATER), H2O, charge 0, SMILES [H]O[H]
EC numbers: 3.4.99.M1

The same reaction in each source database:
- ModelSEED rxn40682: H2O + N6-Pup-gamma-L-glutamyl-protein-L-lysine = alpha-Aminoadipate carrier protein LysW + Protein-L-lysine
